MNXR201147: reaction in the MetaNetX namespace

Reaction: O-phospho-L-seryl-[protein] (MNXM1090331) + alpha-D-glucose 6-phosphate (MNXM1105855) = L-seryl-[protein] (MNXM1091328) + alpha-D-glucose 1,6-bisphosphate (MNXM1102141)
Not balanced or not checked.

The same reaction in each source database:
- Rhea 68752: alpha-D-glucose 1,6-bisphosphate + L-seryl-[protein] = O-phospho-L-seryl-[protein] + alpha-D-glucose 6-phosphate
